Automatic matches of the figure's words to Homo sapiens gene names (unchecked): LDHA, ALDOA, PFKL, ENO1, PDK1, EGF, TF, EPO, TERC, EDN1, HMOX1

Caption: Schematic representation of the hypoxia-inducible factor 1-alpha (HIF-1α) signaling pathway.The figure illustrates the activation of hypoxia-responsive genes mediated by stabilized HIF-1α under low oxygen conditions, highlighting key molecular interactions and downstream targets. Abbreviations: ALDOA, aldolase A; ANGPT, angiopoietin; ANP, atrial natriuretic peptide; BCL-2, B-cell leukemia/lymphoma 2; CD18, cluster of differentiation 18; ECF, extracellular fluid; EPO, erythropoietin; ENO1, enolase 1; EGF, epidermal growth factor; Flt-1, fms-like tyrosine kinase 1; GAPDH, glyceraldehyde-3-phosphate dehydrogenase; GLUT1, glucose transporter 1; HMOX1, heme oxygenase 1; HK, hexokinase; ICF, intracellular fluid; iNOS, inducible nitric oxide synthase; LDHA, lactate dehydrogenase A; PFK2, phosphofructokinase 2; PDK1, pyruvate dehydrogenase kinase isozyme 1; POK1, phragmoplast orienting kinesin 1; PFKL, ATP-dependent 6-phosphofructokinase, liver type; TIMP-1, tissue inhibitor metalloproteinase-1; TERC, telomerase RNA component; TF, tissue factor; VEGF, vascular endothelial growth factor
Paper: Molecular pathways in cardiovascular disease under hypoxia: Mechanisms, biomarkers, and therapeutic targets. Izzatullo Abdullaev, et al. J Biomed Res. 2025 May;39(3). PMC12239985, F3
Pathway figure: Hypoxia-inducible factor 1-alpha (HIF-1A) signaling pathway
